Equation: N-methyl-L-alanine + NADP(+) + H2O = methylamine + pyruvate + NADPH + H(+)
Participants:
- N-methyl-L-alanine [N-methyl-L-alanine zwitterion]: CHEBI:58175; formula C4H9NO2, charge 0; SMILES C[NH2+][C@@H](C)C(=O)[O-]
- NADP(+) [NADP(3−)]: CHEBI:58349; formula C21H25N7O17P3, charge -3; SMILES NC(=O)c1ccc[n+]([C@@H]2O[C@H](COP(=O)([O-])OP(=O)([O-])OC[C@H]3O[C@@H](n4cnc5c(N)ncnc54)[C@H](OP(=O)([O-])[O-])[C@@H]3O)[C@@H](O)[C@H]2O)c1
- H2O [water]: CHEBI:15377; formula H2O, charge 0; SMILES O
- methylamine [methylammonium]: CHEBI:59338; formula CH6N, charge 1; SMILES C[NH3+]
- pyruvate: CHEBI:15361; formula C3H3O3, charge -1; SMILES CC(=O)C(=O)[O-]
- NADPH [NADPH(4−)]: CHEBI:57783; formula C21H26N7O17P3, charge -4; SMILES NC(=O)C1=CN([C@@H]2O[C@H](COP(=O)([O-])OP(=O)([O-])OC[C@H]3O[C@@H](n4cnc5c(N)ncnc54)[C@H](OP(=O)([O-])[O-])[C@@H]3O)[C@@H](O)[C@H]2O)C=CC1
- H(+) [hydron]: CHEBI:15378; formula H, charge 1; SMILES [H+]
Reaction SMILES (left to right): C[NH2+][C@@H](C)C(=O)[O-].NC(=O)C1=CC=C[N+]([C@@H]2O[C@H](COP(=O)([O-])OP(=O)([O-])OC[C@H]3O[C@@H](N4C=NC5=C4N=CN=C5N)[C@H](OP(=O)([O-])[O-])[C@@H]3O)[C@@H](O)[C@H]2O)=C1.[H]O[H]>>C[NH3+].CC(=O)C(=O)[O-].NC(=O)C1=CN([C@@H]2O[C@H](COP(=O)([O-])OP(=O)([O-])OC[C@H]3O[C@@H](N4C=NC5=C4N=CN=C5N)[C@H](OP(=O)([O-])[O-])[C@@H]3O)[C@@H](O)[C@H]2O)C=CC1.[H+]
Status: approved, chemically balanced.

Enzymes curated in Swiss-Prot (2 proteins, 2 organisms):
- Pseudomonas putida (Arthrobacter siderocapsulatus): dpkA (Q5FB93; experimental; PMID:15561717, PMID:15720386)
- Pseudomonas syringae pv. tomato: dpkA (Q4U331; experimental; PMID:16192274)

Literature: PMID:15561717, PMID:15720386, PMID:236301, PMID:16192274

Enzyme classification: EC 1.4.1.17, N-methylalanine dehydrogenase
Gene Ontology function: GO:0050132 N-methyl-L-alanine dehydrogenase activity
Cross-references: MetaCyc N-METHYLALANINE-DEHYDROGENASE-RXN; KEGG R01584
Rhea entry RHEA:21768.
